maltooligosyltrehalose trehalohydrolase
KEGG ortholog K01236
Symbol: treZ, glgZ
EC: 3.2.1.141

Reactions catalysed
  Starch <=> alpha,alpha-Trehalose (R09995)
  1-alpha-D-[(1->4)-alpha-D-Glucosyl](n-1)-alpha-D-glucopyranoside + H2O <=> alpha,alpha-Trehalose + Maltodextrin (R11256)

Pathways
  Starch and sucrose metabolism (map00500)
  Metabolic pathways (map01100)
  Biosynthesis of secondary metabolites (map01110)

Modules
  Trehalose biosynthesis, D-glucose-1P => trehalose (M00565)

Functional classification
  Enzymes > 3. Hydrolases > 3.2  Glycosylases > 3.2.1  Glycosidases, i.e. enzymes that hydrolyse O- and S-glycosyl compounds > 3.2.1.141  4-alpha-D-{(1->4)-alpha-D-glucano}trehalose trehalohydrolase

Genes in model organisms
  Mycobacterium tuberculosis H37Rv: treZ
  Pseudomonas aeruginosa PAO1: PA2164

Cross-references
  COG: COG0296
  GO: 0033942
  CAZy: GH13 CBM48

References
  Maruta K et al. Cloning and sequencing of a cluster of genes encoding novel enzymes of trehalose biosynthesis from thermophilic archaebacterium Sulfolobus acidocaldarius. Biochim Biophys Acta 1291:177-81 (1996) PMID:8980629
  Chandra G et al. Unexpected and widespread connections between bacterial glycogen and trehalose metabolism. Microbiology 157:1565-72 (2011) doi:10.1099/mic.0.044263-0
